SynGO synapse annotation of Gpm6a
GO-CAM causal activity model. Organism: Rattus norvegicus.
Rationale: Average enrichment of Neuronal membrane glycoprotein M6-a in docked synaptic vesicles is >4.3 fold (Table S1). Enriched in glutamatergic vs. GABAergic terminals about 3.3 fold (Table S5). Experimental description: To isolate docking complexes from rat brain, we first prepared synaptosomes and subjected them to limited proteolysis to dissociate pre- and postsynaptic membranes (Figure 1A). p. 286

Annotated activities:
1. activity of Gpm6a [cell fractionation, immunodetection assay, mass spectrometry: PMID 23622064]
   occurs in: presynaptic active zone membrane (part of glutamatergic synapse (part of brain)) [PMID 23622064]

Gene products: Gpm6a